mannan polymerase II complex ANP1 subunit
KEGG ortholog K05533
Symbol: ANP1
EC: 2.4.1.-

[Pathways]
Various types of N-glycan biosynthesis (map00513)
Metabolic pathways (map01100)

[Modules]
N-glycan biosynthesis, high-mannose type (M00074)

[Genes in model organisms]
Saccharomyces cerevisiae (budding yeast): ANP1
Schizosaccharomyces pombe (fission yeast): anp1

[Cross-references]
GO: 0000009
CAZy: GT62
